Kinetic measurements of one enzymatic reaction
Eggerthella lenta: With a cytochrome as acceptor (EC 1.3.2), cgr2 (C8WLM1). Source: Discovery and characterization of a prevalent human gut bacterial enzyme sufficient for the inactivation of a family of plant toxins (PMID 29761785).
  - forward direction; cofactor [4Fe-4S] cluster; rate law Michaelis-Menten; recombinant; 25 °C; concentration(FAD) 0.0005 M, Km(Digoxin) 9.46e-05 ± 7.1e-06 M, kcat 0.23 ± 0.01 s^-1, concentration(unknown compound) 5e-06 M, kcat/Km(Digoxin) 2400 ± 800 M^-1 s^-1, concentration(Digoxin) 1e-05 to 0.0005 M

Reaction: FADH2 + Digoxin <-> FAD + Dihydrodigoxin (SABIO-RK)